Organism: Pseudomonas fluorescens (strain SBW25)

Sub-pathway: 5-phospho-alpha-D-ribose 1-diphosphate from D-ribose 5-phosphate (route II)
Step 3 of 3: Ribose 1,5-bisphosphate phosphokinase PhnN, gene phnN (PFLU_1788), UniProt C3K5M3, EC 2.7.4.23
  alpha-D-ribose 1,5-bisphosphate + ATP = 5-phospho-alpha-D-ribose 1-diphosphate + ADP [RHEA:20109]
  Function: Catalyzes the phosphorylation of ribose 1,5-bisphosphate to 5-phospho-D-ribosyl alpha-1-diphosphate (PRPP).
  Evidence for the pathway: by sequence model

Pathway: 5-phospho-alpha-D-ribose 1-diphosphate biosynthesis (metabolic intermediate biosynthesis) in Pseudomonas fluorescens (strain SBW25).
